Regulon: Sbal_3352 regulon
Species: Shewanella sp W3-18-1
Database: RegPrecise 3
Regulator family: GntR/MocR
Regulator locus tag: Sputw3181_0946
Regulog: Sbal_3352 - Shewanellaceae
Regulator type: Transcription factor
Size: 2 genes in 2 operons
Method: comparative genomics reconstruction; positions are relative to the first gene's start codon

Regulated operons:
Operon PF00583
  Site: ACTGGTACTG-(14)-AGTGTACCTT-(3)-CGGTACCACA at -111 (score 14.5)
  PF00583 (Sputw3181_0947): GCN5-related N-acetyltransferase (GNAT) domain
Operon Sbal_3352
  Site: TGTGGTACCG-(14)-TTTGCATTTT-(3)-CAGTACCAGT at -53 (score 9.3)
  Sbal_3352 (Sputw3181_0946): Transcriptional regulator, GntR famil?
